Automatic matches of the figure's words to Homo sapiens gene names (unchecked): IL15, IFNG, CD34, CD38, KLRG1, TNF
Automatic matches of the figure's words to Mus musculus gene names (unchecked): Il15, Ifng, Cd34, Cd38, Klrg1, Ng, Tnf

Caption: NK cell, from development to Functioning. A The pathway of NK cell generation and development; NK cells are derived from common lymphoid progenitor (CLP), and then enter the NK cell precursors (NKP) stage that express IL-7R and IL-2Rß 2Rß and IL-15 which play crucial roles in NK cells differentiation from CLPs to mature NK cells. These cells then express NKR-P, CD2, CD56, CD94 and KIRs and go through maturity and get ready for function. Mature NK cells also gain functional competence, expressing lytic molecules and cytokines such as Perforin, Granzyme A/B and IFN-γ. B NK cell educating and function; NK cells disappear from blood either by entering tissues, predominantly the spleen and the liver or through cell death. CD56bright NK cells proliferate fast, but die relatively slowly which suggests that proliferating CD56bright cells differentiate into CD56dim NK cells in vivo. The peak of the effector NK cell expansion occurs at around 7–8 days after activation, regardless of the precursor frequency of antigen-specific NK cells, however it is difficult to detect memory NK after 4–5 months although they still exist. NK cells depict three mechanisms for their function on the target cells in 3 different pathways; 1. Missing-self in which the inhibitory receptors of MHC-I molecules are involved, and the cells are lysed in the down-regulation of MHC class I molecules, 2. Induced self-ligands in which NK cell activating receptors can detect stress molecules that are overexpressed by tumor cells, and ultimately lysing the target cell, 3. Antibody-dependent NK cell-mediated cytotoxicity in which specific antibodies of tumor antigens are binding to CD16 and subsequently cause the target cell to lyse (, ). C NK cells can play modulatory role in the immune system against tumor and infected cells, and affect T cells and macrophages and prepare them to serve, and also have a significant contribution to the process of maturation of dendritic cells. HSCs hematopoietic stem cells; mNK cell, mature NK cell
Paper: NK cell upraise in the dark world of cancer stem cells. Alireza Shokouhifar, et al. Cancer Cell Int. 2021;21:682. PMC8684645, F2
Pathway figure: NK cell upraise in the dark world of cancer stem cells
